MNXR154881: BioLip

Reaction: Lipid component of biomass (MNXM1092617) = BIOMASS + 0.06332548303 Digalactosyl-diacylglycerol(16:1(9Z)/16:0) (MNXM1092839) + 0.04396080608 Digalactosyl-diacylglycerol(18:1(9Z)/16:0) (MNXM1092840) + 0.2673176249 1,2-Diacyl-3-O-galactosyl-sn-glycerol(16:1(9Z)/16:0) (MNXM1093366) + 0.0482903278 Sulfoquinovosyl diacylglycerol(16:1(9Z)/16:0) (MNXM1094136) + 0.2726231733 Phosphatidylglycerol (1-(9Z)-octadecenoyl,2-hexadecanoyl, 18:1(9Z)/16:0) (MNXM146218) + 0.07211355618 Sulfoquinovosyldiacylglycerol (n-C16 0) (MNXM146235) + 0.02102545542 Digalactosyldiacylglycerol (1-(9Z)-octadecenoyl,2-(9Z)-hexadecenoyl, 18:1(9Z)/16:1(9Z)) (MNXM146384) + 0.1992320953 1,2-Diacyl-3-beta-D-galactosyl-sn-glycerol (n-C16 1) (MNXM146469) + 0.1720707022 Monogalactosyldiacylglycerol (1-(9Z)-octadecenoyl,2-hexadecanoyl, 18:1(9Z)/16:0) (MNXM146593) + 0.04039013237 Digalactosyl-diacylglycerol(n-C16 1) (MNXM147087) + 0.1039851725 Monogalactosyldiacylglycerol (1-(9Z)-octadecenoyl,2-(9Z)-hexadecenoyl, 18:1(9Z)/16:1(9Z)) (MNXM147159)
Not balanced or not checked.
Compounds:
- Lipid component of biomass (MNXM1092617; biggM:bm_memlip)
- BIOMASS (BIOMASS; mnx:BIOMASS)
- Digalactosyl-diacylglycerol(16:1(9Z)/16:0) (MNXM1092839; biggM:dgdg1619Z160)
- Digalactosyl-diacylglycerol(18:1(9Z)/16:0) (MNXM1092840; biggM:dgdg1819Z160Z)
- 1,2-Diacyl-3-O-galactosyl-sn-glycerol(16:1(9Z)/16:0) (MNXM1093366; biggM:mgdg1619Z160)
- Sulfoquinovosyl diacylglycerol(16:1(9Z)/16:0) (MNXM1094136; biggM:sqdg1619Z160)
- Phosphatidylglycerol (1-(9Z)-octadecenoyl,2-hexadecanoyl, 18:1(9Z)/16:0) (MNXM146218; biggM:pg1819Z160)
- Sulfoquinovosyldiacylglycerol (n-C16 0) (MNXM146235; biggM:sqdg160)
- Digalactosyldiacylglycerol (1-(9Z)-octadecenoyl,2-(9Z)-hexadecenoyl, 18:1(9Z)/16:1(9Z)) (MNXM146384; biggM:dgdg1819Z1619Z)
- 1,2-Diacyl-3-beta-D-galactosyl-sn-glycerol (n-C16 1) (MNXM146469; biggM:mgdg161)
- Monogalactosyldiacylglycerol (1-(9Z)-octadecenoyl,2-hexadecanoyl, 18:1(9Z)/16:0) (MNXM146593; biggM:mgdg1819Z160)
- Digalactosyl-diacylglycerol(n-C16 1) (MNXM147087; biggM:dgdg161)
- Monogalactosyldiacylglycerol (1-(9Z)-octadecenoyl,2-(9Z)-hexadecenoyl, 18:1(9Z)/16:1(9Z)) (MNXM147159; biggM:mgdg1819Z1619Z)

The same reaction in each source database:
- BiGG BIOMASS_MEM_LIPIDS (BioLip): Lipid component of biomass = BIOMASS + 0.1992320953 1,2-Diacyl-3-beta-D-galactosyl-sn-glycerol (n-C16 1) + 0.04039013237 Digalactosyl-diacylglycerol(n-C16 1) + 0.07211355618 Sulfoquinovosyldiacylglycerol (n-C16 0) + 0.2726231733 Phosphatidylglycerol (1-(9Z)-octadecenoyl,2-hexadecanoyl, 18:1(9Z)/16:0) + 0.0482903278 Sulfoquinovosyl diacylglycerol(16:1(9Z)/16:0) + 0.2673176249 1,2-Diacyl-3-O-galactosyl-sn-glycerol(16:1(9Z)/16:0) + 0.06332548303 Digalactosyl-diacylglycerol(16:1(9Z)/16:0) + 0.02102545542 Digalactosyldiacylglycerol (1-(9Z)-octadecenoyl,2-(9Z)-hexadecenoyl, 18:1(9Z)/16:1(9Z)) + 0.1039851725 Monogalactosyldiacylglycerol (1-(9Z)-octadecenoyl,2-(9Z)-hexadecenoyl, 18:1(9Z)/16:1(9Z)) + 0.1720707022 Monogalactosyldiacylglycerol (1-(9Z)-octadecenoyl,2-hexadecanoyl, 18:1(9Z)/16:0) + 0.04396080608 Digalactosyl-diacylglycerol(18:1(9Z)/16:0)
